Protoporphyrin-IX biosynthesis in Shigella sonnei (strain Ss046)

Class: Porphyrin-containing compound metabolism

Sub-pathway: 5-aminolevulinate from L-glutamyl-tRNA(Glu)
Step 1 of 2: Glutamyl-tRNA reductase, gene hemA (SSON_1968), UniProt Q3Z0S8, EC 1.2.1.70
  (S)-4-amino-5-oxopentanoate + tRNA(Glu) + NADP(+) = L-glutamyl-tRNA(Glu) + NADPH + H(+) [RHEA:12344]
  Function: Catalyzes the NADPH-dependent reduction of glutamyl-tRNA(Glu) to glutamate 1-semialdehyde (GSA).
  Evidence for the pathway: by sequence model
Step 2 of 2: Glutamate-1-semialdehyde 2,1-aminomutase, gene hemL (SSON_0166), UniProt Q3Z5K3, EC 5.4.3.8
  (S)-4-amino-5-oxopentanoate = 5-aminolevulinate [RHEA:14265]
  Cofactors: pyridoxal 5'-phosphate
  Location: Cytoplasm
  Evidence for the pathway: by sequence model

Sub-pathway: coproporphyrinogen-III from 5-aminolevulinate
Step 4 of 4: Uroporphyrinogen decarboxylase, gene hemE (SSON_4170), UniProt Q3YUY7, EC 4.1.1.37
  uroporphyrinogen III + 4 H(+) = coproporphyrinogen III + 4 CO2 [RHEA:19865]
  Location: Cytoplasm
  Function: Catalyzes the decarboxylation of four acetate groups of uroporphyrinogen-III to yield coproporphyrinogen-III.
  Evidence for the pathway: by sequence model

Sub-pathway: protoporphyrinogen-IX from coproporphyrinogen-III (O2 route)
Step 1 of 1: Oxygen-dependent coproporphyrinogen-III oxidase, gene hemF (SSON_2525), UniProt Q3YZA7, EC 1.3.3.3
  coproporphyrinogen III + O2 + 2 H(+) = protoporphyrinogen IX + 2 CO2 + 2 H2O [RHEA:18257]
  Cofactors: a divalent metal cation
  Location: Cytoplasm
  Evidence for the pathway: by sequence model
